# Elastin (gene ELN, UniProt P15502, HMDBP01756, locus 7q11.23); also called Tropoelastin

Organism: Homo sapiens
Location: Secreted; extracellular space; extracellular matrix
General function: Involved in extracellular matrix structural constituent
Specific function: Major structural protein of tissues such as aorta and nuchal ligament, which must expand rapidly and recover completely. Molecular determinant of the late arterial morphogenesis, stabilizing arterial structure by regulating proliferation and organization of vascular smooth muscle

## Associated metabolites
Calcium; Magnesium; Manganese

## Gene Ontology
Component: proteinaceous extracellular matrix; extracellular matrix; extracellular region part
Function: structural molecule activity; extracellular matrix structural constituent

## References
PMID 14702039, PMID 15489334, PMID 17974005, PMID 12853948, PMID 8689688, PMID 8812460, PMID 3039501, PMID 3171221, PMID 2722804, PMID 9215670, PMID 2831431, PMID 9873040, PMID 10942104, PMID 16078697, PMID 16161116